2,5,7-trihydroxyflavanone (cpd31620) in ModelSEED biochemistry

formula C15H12O5, charge 0, mass 271.249; SMILES O=C1CC(O)(c2ccccc2)Oc2cc(O)cc(O)c21; InChIKey KRSTWHCNVMDXQW-UHFFFAOYSA-N

Synonyms: 2-hydroxypinocembrin

MetaCyc CPD-15080

Formed in:
- O2 + Pinocembrin + Reduced flavin <=> H2O + H+ + Flavin + 2,5,7-trihydroxyflavanone (rxn47129)
Consumed in:
- UDP-glucose + 2,5,7-trihydroxyflavanone => UDP + H+ + 1-phenyl-3-(3-C-glucosyl-2,4,6-trihydroxyphenyl)propane-1,3-dione (rxn43720)
- 2,5,7-trihydroxyflavanone <=> 1-phenyl-3-(2,4,6-trihydroxyphenyl)propane-1,3-dione (rxn45555)